A drug

## Properties
* Formula: C14H11Cl2NO2
* Exact mass: 295.0167
* Mol weight: 296.14

## Efficacy
* Analgesic, Anti-inflammatory, Antipyretic, COX inhibitor

## Targets
* PTGS1 (COX1)
* PTGS2 (COX2)

## Pathways of the targets
* Arachidonic acid metabolism (hsa00590)

## Metabolism
* Enzyme: CYP2C9

## Interactions
* Transporter inhibition: SLC22A8

## Class
* Anti-inflammatory
* DG01504  Nonsteroidal anti-inflammatory drug (NSAID)
* DG01906  Anti-inflammatory drug, acetic acid derivatives
* DG01898  Anti-inflammatory drug, phenylacetic acid derivative
* Metabolizing enzyme substrate
* DG01642  CYP2C9 substrate
* Transporter inhibitor
* DG02866  SLC22A8 inhibitor

Name of this drug: Diclofenac (USAN/INN)
KEGG drug D07816
Also called: Solaraze (TN); Zorvolex (TN)

## Classification
* Anatomical Therapeutic Chemical (ATC) classification > D DERMATOLOGICALS > D11 OTHER DERMATOLOGICAL PREPARATIONS > D11A OTHER DERMATOLOGICAL PREPARATIONS > D11AX Other dermatologicals > D11AX18 Diclofenac
* Anatomical Therapeutic Chemical (ATC) classification > M MUSCULO-SKELETAL SYSTEM > M01 ANTIINFLAMMATORY AND ANTIRHEUMATIC PRODUCTS > M01A ANTIINFLAMMATORY AND ANTIRHEUMATIC PRODUCTS, NON-STEROIDS > M01AB Acetic acid derivatives and related substances > M01AB05 Diclofenac
* Anatomical Therapeutic Chemical (ATC) classification > M MUSCULO-SKELETAL SYSTEM > M02 TOPICAL PRODUCTS FOR JOINT AND MUSCULAR PAIN > M02A TOPICAL PRODUCTS FOR JOINT AND MUSCULAR PAIN > M02AA Antiinflammatory preparations, non-steroids for topical use > M02AA15 Diclofenac
* Anatomical Therapeutic Chemical (ATC) classification > S SENSORY ORGANS > S01 OPHTHALMOLOGICALS > S01B ANTIINFLAMMATORY AGENTS > S01BC Antiinflammatory agents, non-steroids > S01BC03 Diclofenac
* USP drug classification > Analgesics > Nonsteroidal Anti-inflammatory Drugs > Diclofenac
* USP drug classification > Ophthalmic Agents > Ophthalmic Anti-inflammatories > Nonsteroidal Anti-Inflammatory Drugs, Ophthalmic > Diclofenac
* Risk category of Japanese OTC drugs > Second-class OTC drugs > Inorganic and organic chemicals > Diclofenac
* Drug groups > Anti-inflammatory > DG01504  Nonsteroidal anti-inflammatory drug (NSAID) > DG01906  Anti-inflammatory drug, acetic acid derivatives > DG01898  Anti-inflammatory drug, phenylacetic acid derivative > DG00441  Diclofenac
* Drug groups > Metabolizing enzyme substrate > DG01642  CYP2C9 substrate > DG00441  Diclofenac
* Drug groups > Transporter inhibitor > DG02866  SLC22A8 inhibitor > DG00441  Diclofenac
* Target-based classification of drugs > Enzymes > Oxidoreductases (EC1) > Prostaglandin synthase > PTGS1 (COX1)
* Target-based classification of drugs > Enzymes > Oxidoreductases (EC1) > Prostaglandin synthase > PTGS2 (COX2)
* Drug metabolizing enzymes and transporters [br08309.html] > Drug metabolizing enzymes
* Drug metabolizing enzymes and transporters [br08309.html] > Drug transporters

## Comment
* Same as: C01690
* ATC code: D11AX18 M01AB05 M02AA15 S01BC03
* Chemical structure group: DG00441
* Product (DG00441): D00903<US> D00904<JP/US> D07818<US>

## Cross-references
* CAS: 15307-86-5
* PubChem: 96024513
* ChEBI: 47381
* PDB-CCD: DIF[PDBj]
* LigandBox: D07816
* NIKKAJI: J8.557J
